Biosynthesis of newly identified PKS starter units
Recent advances in the biosynthesis of unusual polyketide synthase substrates. Lauren Ray, et al. Nat Prod Rep. ;33(2):150-161. PMC4742410, F3

Biosynthesis of newly identified PKS starter units. (A) Biosynthesis of p-nitrobenzoic acid (pNBA), the starter unit for aureothin (3) biosynthesis. (B) Biosynthesis of the L-proline derived starter units pyrrolyl-CP (5) and 4,5-dichloropyrrolyl-CP (8). (C) Biosynthesis of the L-arginine derived starter unit 4-guanidinobutyryl-CoA (12). (D) Biosynthesis of 5-hexynoyl-ACP (16) for (I) incorporation into jamaicamide (17) and (II) utilization of its biosynthetic pathway for the bioengineering of an antimycin analogue (19). In this figure and all others in this article, we highlight the unusual starter unit and extender unit derived atoms in red and blue, respectively.
